A lipid-related gene of Macaca mulatta (LIPID MAPS Proteome Database).

GO function: poly(A) RNA binding (IEA); protein serine/threonine kinase activity (IEA)
GO component: cytosol (IEA); extracellular vesicular exosome (IEA)
Domains: C2 domain; Copine; von Willebrand factor, type A

Name of this entry: CPNE3, copine III (Macaca mulatta).